Possible Homo sapiens genes, matched automatically to the figure's text: MX1, MX2, CXCL10, ISG15, APOBEC3G, USP18, IRF1, YTHDF2, METTL3, ISG20, METTL14, ALKBH5

Caption: Classical and non-classical mechanisms of regulation of IFN/ISG signaling network. Classical regulatory mechanisms (Left). The type I IFN may conduce to activation of the transcriptional complex ISGF3, which is translocated to the nucleus where induces the expression of hundreds of ISGs such as Mx1/2, Viperin, CXCL10, Tetherin, APOBEC3G, RIG-1, MDA5, STAT1/2, SOCS, and USP18 []. SOCS and USP18 act inhibiting the IFN/ISG signaling pathway, in addition to the phosphorylation (Ser287) of STAT2 and the downregulation of cell surface IFNAR (red arrows (−)). Another classic mechanism occurs at the transcriptional level, it is constituted by the interaction of ISGF3 with coactivators and/or corepressors that recognize ISG response elements (ISRE), modulating the expression of ISGs. Non-classical regulatory mechanisms (Right). One of these non-classical mechanisms is performed by ADAR1, which is an ISG that can control IFN/ISG signaling by prevent RIG-1 and MDA5 sensing of viral RNAs (blue arrow (+)). Another non-classical mechanism is performed by miR-132-3p, which negatively regulates the IFN/ISG signaling interfering with the gene expression of IRF1 (red arrows (−)). Another example of non-classical regulation of IFN/ISG signaling is performed by an epigenetic mechanism, called “innate memory”, which favors an accelerated recruitment of RNA polymerase II and transcription/chromatin factors associated via H3K36me3, promoting mRNA transcription of associated molecules of the IFN/ISG signaling pathway. Finally, a recently described non-classical mechanism of regulation of IFN/ISG signaling pathway, involves the epitranscriptomic regulation through of the m6A-machinery, controlling the fate of IFN and ISG mRNAs for degradation or translation [,,,]. Figure created with Biorender.com (accessed on 15 July 2021).
Paper: The Landscape of IFN/ISG Signaling in HIV-1-Infected Macrophages and Its Possible Role in the HIV-1 Latency. Masyelly Rojas, et al. Cells. 2021 Sep;10(9):2378. PMC8467246, F1
Pathway figure: Landscape of IFN/ISG Signaling in HIV-1-Infected Macrophages and Its Possible Role in the HIV-1 Latency
